Reaction catalysed:
- L-threonine + hydrogencarbonate + ATP = L-threonylcarbamoyladenylate + diphosphate + H2O
Rhea reactions: L-threonine + hydrogencarbonate + ATP = L-threonylcarbamoyladenylate + diphosphate + H2O (RHEA:36407)

Swiss-Prot proteins (170 in 167 organisms):
- Acinetobacter baumannii (strain ACICU): tsaC (B2I111)
- Acinetobacter baumannii (strain ATCC 17978 / DSM 105126 / CIP 53.77 / LMG 1025 / NCDC KC755 / 5377): tsaC (A3M154)
- Acinetobacter baumannii (strain AYE): tsaC (B0VCB7)
- Acinetobacter baumannii (strain SDF): tsaC (B0VNL3)
- Acinetobacter baylyi (strain ATCC 33305 / BD413 / ADP1): tsaC (Q6FFH9)
- Actinobacillus pleuropneumoniae serotype 3 (strain JL03): tsaC (B0BQ80)
- Actinobacillus pleuropneumoniae serotype 5b (strain L20): tsaC (A3N1E4)
- Actinobacillus pleuropneumoniae serotype 7 (strain AP76): tsaC (B3GY27)
- Actinobacillus succinogenes (strain ATCC 55618 / DSM 22257 / CCUG 43843 / 130Z): tsaC (A6VL69)
- Aeromonas hydrophila subsp. hydrophila (strain ATCC 7966 / DSM 30187 / BCRC 13018 / CCUG 14551 / JCM 1027 / KCTC 2358 / NCIMB 9240 / NCTC 8049): tsaC (A0KEX6)
- Aeromonas salmonicida (strain A449): tsaC (A4ST51)
- Alcanivorax borkumensis (strain ATCC 700651 / DSM 11573 / NCIMB 13689 / SK2): tsaC (Q0VTD8)
- Aliivibrio fischeri (strain ATCC 700601 / ES114) (Vibrio fischeri): tsaC (Q5E1R5)
- Alkalilimnicola ehrlichii (strain ATCC BAA-1101 / DSM 17681 / MLHE-1): tsaC (Q0A5B4)
- Bacillus subtilis (strain 168): ywlC (P39153)
- Baumannia cicadellinicola subsp. Homalodisca coagulata: tsaC (Q1LT55)
- Blochmanniella floridana: tsaC (Q7VQB9)
- Blochmanniella pennsylvanica (strain BPEN): tsaC (Q493I0)
- Bos taurus (Bovine): YRDC (Q0VC80)
- Buchnera aphidicola subsp. Acyrthosiphon pisum (strain APS) (Acyrthosiphon pisum symbiotic bacterium): tsaC (P57561)
- Buchnera aphidicola subsp. Baizongia pistaciae (strain Bp): tsaC (Q89A89)
- Buchnera aphidicola subsp. Schizaphis graminum (strain Sg): tsaC (Q8K977)
- Cellvibrio japonicus (strain Ueda107) (Pseudomonas fluorescens subsp. cellulosa): tsaC (B3PGZ1)
- Chromobacterium violaceum (strain ATCC 12472 / DSM 30191 / JCM 1249 / CCUG 213 / NBRC 12614 / NCIMB 9131 / NCTC 9757 / MK): tsaC (Q7P0L7)
- Chromohalobacter israelensis (strain ATCC BAA-138 / DSM 3043 / CIP 106854 / NCIMB 13768 / 1H11) (Chromohalobacter salexigens): tsaC (Q1QTJ8)
- Citrobacter koseri (strain ATCC BAA-895 / CDC 4225-83 / SGSC4696): tsaC (A8AQH7)
- Colwellia psychrerythraea (strain 34H / ATCC BAA-681) (Vibrio psychroerythus): tsaC (Q48AU1)
- Coxiella burnetii (strain Dugway 5J108-111): tsaC (A9KH21)
- Coxiella burnetii (strain RSA 331 / Henzerling II): tsaC (A9N9G8)
- Coxiella burnetii (strain RSA 493 / Nine Mile phase I): tsaC (Q83AA2)
- Cronobacter sakazakii (strain ATCC BAA-894) (Enterobacter sakazakii): tsaC (A7MPF3)
- Dichelobacter nodosus (strain VCS1703A): tsaC (A5EW39)
- Ectopseudomonas mendocina (strain ymp) (Pseudomonas mendocina): tsaC (A4XNB6)
- Enterobacter sp. (strain 638): tsaC (A4WF91)
- Escherichia coli (strain ATCC 8739 / DSM 1576 / NBRC 3972 / NCIMB 8545 / WDCM 00012 / Crooks): tsaC (B1IQ17)
- Escherichia coli (strain K12 / DH10B): tsaC (B1X6D5)
- Escherichia coli (strain K12): tsaC (P45748), yciO (P0AFR4)
- Escherichia coli (strain SMS-3-5 / SECEC): tsaC (B1LGN9)
- Escherichia coli (strain UTI89 / UPEC): tsaC (Q1R650)
- Escherichia coli O139:H28 (strain E24377A / ETEC): tsaC (A7ZSH1)
- Escherichia coli O157:H7: tsaC (Q8X8F8)
- Escherichia coli O1:K1 / APEC: tsaC (A1AGH4)
- Escherichia coli O6:H1 (strain CFT073 / ATCC 700928 / UPEC): tsaC (Q8FD17), yciO (P0AFR5)
- Escherichia coli O6:K15:H31 (strain 536 / UPEC): tsaC (Q0TCH9)
- Escherichia coli O9:H4 (strain HS): tsaC (A8A587)
- Haemophilus ducreyi (strain 35000HP / ATCC 700724): tsaC (Q7VNS3)
- Haemophilus influenzae (strain 86-028NP): tsaC (Q4QMR0)
- Haemophilus influenzae (strain ATCC 51907 / DSM 11121 / KW20 / Rd): tsaC (P44807)
- Haemophilus influenzae (strain PittEE): tsaC (A5UE77)
- Haemophilus influenzae (strain PittGG): tsaC (A5UHE9)
- Hahella chejuensis (strain KCTC 2396): tsaC (Q2SQW8)
- Halorhodospira halophila (strain DSM 244 / SL1) (Ectothiorhodospira halophila (strain DSM 244 / SL1)): tsaC (A1WZH9)
- Histophilus somni (strain 129Pt) (Haemophilus somnus): tsaC (Q0I1B6)
- Histophilus somni (strain 2336) (Haemophilus somnus): tsaC (B0UWV9)
- Homo sapiens (Human): YRDC (Q86U90)
- Hydrogenovibrio crunogenus (strain DSM 25203 / XCL-2) (Thiomicrospira crunogena): tsaC (Q31JQ7)
- Idiomarina loihiensis (strain ATCC BAA-735 / DSM 15497 / L2-TR): tsaC (Q5QXJ5)
- Klebsiella pneumoniae subsp. pneumoniae (strain ATCC 700721 / MGH 78578): tsaC (A6TET6)
- Laribacter hongkongensis (strain HLHK9): tsaC (C1D9T5)
- Mannheimia succiniciproducens (strain KCTC 0769BP / MBEL55E): tsaC (Q65WC1)
- Marinobacter nauticus (strain ATCC 700491 / DSM 11845 / VT8) (Marinobacter aquaeolei): tsaC (A1TWN4)
- Marinomonas sp. (strain MWYL1): tsaC (A6VT87)
- Methanocaldococcus jannaschii (strain ATCC 43067 / DSM 2661 / JAL-1 / JCM 10045 / NBRC 100440) (Methanococcus jannaschii): MJ0062 (Q60369)
- Methylobacillus flagellatus (strain ATCC 51484 / DSM 6875 / VKM B-1610 / KT): tsaC (Q1H4G9)
- Methylococcus capsulatus (strain ATCC 33009 / NCIMB 11132 / Bath): tsaC (Q603G8)
- Moraxella catarrhalis (strain BBH18): tsaC (D5V9A9)
- Mus musculus (Mouse): Yrdc (Q3U5F4)
- Mycobacterium leprae (strain TN): ML1136 (P45831)
- Mycobacterium tuberculosis (strain ATCC 25618 / H37Rv): Rv1301 (P9WGC9)
- Mycobacterium tuberculosis (strain CDC 1551 / Oshkosh): MT1340 (P9WGC8)
- Neisseria gonorrhoeae (strain ATCC 700825 / FA 1090): tsaC (Q5F5I5)
- Neisseria meningitidis serogroup A / serotype 4A (strain DSM 15465 / Z2491): tsaC (A1IP83)
- Neisseria meningitidis serogroup B (strain ATCC BAA-335 / MC58): tsaC (Q9JXA4)
- Neisseria meningitidis serogroup C (strain 053442): tsaC (A9M4K6)
- Neisseria meningitidis serogroup C / serotype 2a (strain ATCC 700532 / DSM 15464 / FAM18): tsaC (A1KWL6)
- Nitrosococcus oceani (strain ATCC 19707 / BCRC 17464 / JCM 30415 / NCIMB 11848 / C-107): tsaC (Q3J7C4)
- Pasteurella multocida (strain Pm70): tsaC (Q9CLG4)
- Photobacterium profundum (strain SS9): tsaC (Q6LLJ9)
- Photorhabdus laumondii subsp. laumondii (strain DSM 15139 / CIP 105565 / TT01) (Photorhabdus luminescens subsp. laumondii): tsaC (Q7MYI5)
- Pseudoalteromonas atlantica (strain T6c / ATCC BAA-1087): tsaC (Q15ZX7)
- Pseudoalteromonas translucida (strain TAC 125): tsaC (Q3IDH7)
- Pseudomonas aeruginosa (strain ATCC 15692 / DSM 22644 / CIP 104116 / JCM 14847 / LMG 12228 / 1C / PRS 101 / PAO1): tsaC (Q9I7A5)
- Pseudomonas aeruginosa (strain UCBPP-PA14): tsaC (Q02V59)
- Pseudomonas entomophila (strain DSM 28517 / CCUG 61470 / CECT 7985 / L48): tsaC (Q1I2G9)
- Pseudomonas fluorescens (strain ATCC BAA-477 / NRRL B-23932 / Pf-5): tsaC (Q4KKQ6)
- Pseudomonas fluorescens (strain Pf0-1): tsaC (Q3KKE2)
- Pseudomonas paraeruginosa (strain DSM 24068 / PA7) (Pseudomonas aeruginosa (strain PA7)): tsaC (A6UX84)
- Pseudomonas putida (strain ATCC 47054 / DSM 6125 / CFBP 8728 / NCIMB 11950 / KT2440): tsaC (Q88RQ9)
- Pseudomonas putida (strain ATCC 700007 / DSM 6899 / JCM 31910 / BCRC 17059 / LMG 24140 / F1): tsaC (A5VWK1)
- Pseudomonas putida (strain GB-1): tsaC (B0KF32)
- Pseudomonas putida (strain W619): tsaC (B1J499)
- Pseudomonas savastanoi pv. phaseolicola (strain 1448A / Race 6) (Pseudomonas syringae pv. phaseolicola (strain 1448A / Race 6)): tsaC (Q48QH8)
- Pseudomonas syringae pv. syringae (strain B728a): tsaC (Q500S6)
- Pseudomonas syringae pv. tomato (strain ATCC BAA-871 / DC3000): tsaC (Q88B46)
- Psychrobacter arcticus (strain DSM 17307 / VKM B-2377 / 273-4): tsaC (Q4FPS7)
- Psychrobacter cryohalolentis (strain ATCC BAA-1226 / DSM 17306 / VKM B-2378 / K5): tsaC (Q1Q7W4)
- Psychromonas ingrahamii (strain DSM 17664 / CCUG 51855 / 37): tsaC (A1SR31)
- Pyrococcus abyssi (strain GE5 / Orsay): sua5 (Q9UYB2)
- Rattus norvegicus (Rat): Yrdc (Q499R4)
- Riesia pediculicola (strain USDA): tsaC (D4G8K6)
- Saccharomyces cerevisiae (strain ATCC 204508 / S288c) (Baker's yeast): SUA5 (P32579)
- Saccharophagus degradans (strain 2-40 / ATCC 43961 / DSM 17024): tsaC (Q21PU1)
- Salmonella arizonae (strain ATCC BAA-731 / CDC346-86 / RSK2980): tsaC (A9MN84)
- Salmonella choleraesuis (strain SC-B67): tsaC (Q57J68)
- Salmonella paratyphi A (strain ATCC 9150 / SARB42): tsaC (Q5PIS8)
- Salmonella paratyphi B (strain ATCC BAA-1250 / SPB7): tsaC (A9N8A7)
- Salmonella typhi: tsaC (Q8Z1W6)
- Salmonella typhimurium (strain LT2 / SGSC1412 / ATCC 700720): tsaC (Q8ZLN0)
- Schizosaccharomyces pombe (strain 972 / ATCC 24843) (Fission yeast): sua5 (O94530)
- Serratia proteamaculans (strain 568): tsaC (A8GKG1)
- Shewanella amazonensis (strain ATCC BAA-1098 / SB2B): tsaC (A1S1K5)
- Shewanella baltica (strain OS155 / ATCC BAA-1091): tsaC (A3CYL0)
- Shewanella baltica (strain OS185): tsaC (A6WHB6)
- Shewanella baltica (strain OS195): tsaC (A9KUA7)
- Shewanella denitrificans (strain OS217 / ATCC BAA-1090 / DSM 15013): tsaC (Q12TA0)
- Shewanella frigidimarina (strain NCIMB 400): tsaC (Q08A23)
- Shewanella halifaxensis (strain HAW-EB4): tsaC (B0TLD6)
- Shewanella loihica (strain ATCC BAA-1088 / PV-4): tsaC (A3QJE8)
- Shewanella oneidensis (strain ATCC 700550 / JCM 31522 / CIP 106686 / LMG 19005 / NCIMB 14063 / MR-1): tsaC (Q8EKQ3)
- Shewanella pealeana (strain ATCC 700345 / ANG-SQ1): tsaC (A8GYH9)
- Shewanella putrefaciens (strain CN-32 / ATCC BAA-453): tsaC (A4Y1D2)
- Shewanella sediminis (strain HAW-EB3): tsaC (A8FP81)
- Shewanella sp. (strain ANA-3): tsaC (A0KR66)
- Shewanella sp. (strain MR-4): tsaC (Q0HPA1)
- Shewanella sp. (strain MR-7): tsaC (Q0I0R7)
- Shewanella sp. (strain W3-18-1): tsaC (A1RDY7)
- Shewanella woodyi (strain ATCC 51908 / MS32): tsaC (B1KCX0)
- Shigella boydii serotype 18 (strain CDC 3083-94 / BS512): tsaC (B2U2Q0)
- Shigella boydii serotype 4 (strain Sb227): tsaC (Q31VZ4)
- Shigella dysenteriae serotype 1 (strain Sd197): tsaC (Q32B67)
- Shigella flexneri: tsaC (Q83JD1), yciO (P0AFR6)
- Shigella flexneri serotype 5b (strain 8401): tsaC (Q0T019)
- Shigella sonnei (strain Ss046): tsaC (Q3YWX6)
- Sodalis glossinidius (strain morsitans): tsaC (Q2NQQ7)
- Stenotrophomonas maltophilia (strain K279a): tsaC (B2FIS1)
- Stutzerimonas stutzeri (strain A1501) (Pseudomonas stutzeri): tsaC (A4VFI1)
- Sulfurisphaera tokodaii (strain DSM 16993 / JCM 10545 / NBRC 100140 / 7) (Sulfolobus tokodaii): sua5 (Q970S6)
- Thiobacillus denitrificans (strain ATCC 25259 / T1): tsaC (Q3SG43)
- Vibrio campbellii (strain ATCC BAA-1116): tsaC (A7N129)
- Vibrio cholerae serotype O1 (strain ATCC 39315 / El Tor Inaba N16961): tsaC (Q9KVT5)
- Vibrio cholerae serotype O1 (strain ATCC 39541 / Classical Ogawa 395 / O395): tsaC (A5F4C5)
- Vibrio parahaemolyticus serotype O3:K6 (strain RIMD 2210633): tsaC (Q87KE2)
- Vibrio vulnificus (strain CMCP6): tsaC (Q8DDD6)
- Vibrio vulnificus (strain YJ016): tsaC (Q7MGL3)
- Wigglesworthia glossinidia brevipalpis: tsaC (Q8D257)
- Xanthomonas campestris pv. campestris (strain 8004): tsaC (Q4UQ07)
- Xanthomonas campestris pv. campestris (strain ATCC 33913 / DSM 3586 / NCPPB 528 / LMG 568 / P 25): tsaC (Q8P4F2)
- Xanthomonas campestris pv. campestris (strain B100): tsaC (B0RWR5)
- Xanthomonas citri pv. citri (strain 306): tsaC (Q8PG13)
- Xanthomonas euvesicatoria pv. vesicatoria (strain 85-10) (Xanthomonas campestris pv. vesicatoria): tsaC (Q3BNJ9)
- Xanthomonas oryzae pv. oryzae (strain KACC10331 / KXO85): tsaC (Q5H5D8)
- Xanthomonas oryzae pv. oryzae (strain MAFF 311018): tsaC (Q2P833)
- Xanthomonas oryzae pv. oryzae (strain PXO99A): tsaC (B2SL46)
- Xylella fastidiosa (strain 9a5c): tsaC (Q9PEV9)
- Xylella fastidiosa (strain M12): tsaC (B0U4N0)
- Xylella fastidiosa (strain M23): tsaC (B2I8S9)
- Xylella fastidiosa (strain Temecula1 / ATCC 700964): tsaC (Q87AQ5)
- Yersinia enterocolitica serotype O:8 / biotype 1B (strain NCTC 13174 / 8081): tsaC (A1JRY6)
- Yersinia pestis: tsaC (Q74XX5)
- Yersinia pestis (strain Pestoides F): tsaC (A4TH27)
- Yersinia pestis bv. Antiqua (strain Angola): tsaC (A9R933)
- Yersinia pestis bv. Antiqua (strain Antiqua): tsaC (Q1C2Y3)
- Yersinia pestis bv. Antiqua (strain Nepal516): tsaC (Q1CCY0)
- Yersinia pseudotuberculosis serotype I (strain IP32953): tsaC (Q664V8)
- Yersinia pseudotuberculosis serotype IB (strain PB1/+): tsaC (B2K500)
- Yersinia pseudotuberculosis serotype O:1b (strain IP 31758): tsaC (A7FNJ8)
- Yersinia pseudotuberculosis serotype O:3 (strain YPIII): tsaC (B1JJI2)

This is EC 2.7.7.87, L-threonylcarbamoyladenylate synthase.
Class: Transferases (EC 2.-.-.-) > Transferring phosphorus-containing groups (EC 2.7.-.-) > Nucleotidyltransferases (EC 2.7.7.-)
Comments:
- The enzyme is involved in the synthesis of N(6)-threonylcarbamoyladenosine(37) in tRNAs with the anticodon NNU, i.e. tRNA(Ile), tRNA(Thr), tRNA(Asn), tRNA(Lys), tRNA(Ser) and tRNA(Arg).
